Curated chemical-gene interactions, Comparative Toxicogenomics Database
Organism: Homo sapiens

Effects on cell and tissue processes:
- [the compound results in increased susceptibility to psilocin] which results in increased heart contraction, in Heart Atria, Cells, Cultured (PMID 38876450)
- [the compound results in increased susceptibility to Psilocybin] which results in increased heart contraction, in Heart Atria, Cells, Cultured (PMID 38876450)
- GR 113808 inhibits the reaction [[the compound results in increased susceptibility to psilocin] which results in increased heart contraction], in Heart Atria, Cells, Cultured (PMID 38876450)
- Tropisetron inhibits the reaction [[the compound results in increased susceptibility to psilocin] which results in increased heart contraction], in Heart Atria, Cells, Cultured (PMID 38876450)
- Tropisetron inhibits the reaction [[the compound results in increased susceptibility to Psilocybin] which results in increased heart contraction], in Heart Atria, Cells, Cultured (PMID 38876450)

Compound: cilostamide (MeSH C021294)
